Organism: Drosophila melanogaster

Components:
- hbs (UniProt Q9V787)
- kirre (UniProt Q9W4T9)

Evidence: physical interaction evidence used in manual assertion (ECO:0000353); intact:EBI-6894910

Complex: hbs-kirre cell adhesion complex
Complex Portal accession: CPX-2999

Multi-purpose cell adhesion molecule (CAM) complex. Probable roles in epithelial remodeling process in the developing eye and myoblast fusion during muscle development.

Gene Ontology: cell-cell adhesion (GO:0098609); protein complex involved in cell adhesion (GO:0098636); plasma membrane (GO:0005886); regulation of myoblast fusion (GO:1901739); compound eye morphogenesis (GO:0001745); regulation of striated muscle tissue development (GO:0016202)